# SPATA5-SPATA5L1 ATPase complex
Organism: Homo sapiens
Complex Portal accession: CPX-9182
Also called: Replisome proteostasis complex; AFG2A-AFG2B DNA binding complex; 55LCC complex; SPATA5-SPATA5L1-C1orf109-CINP complex
Assembly: Heterodecamer

Acts as an ubiquitin-independent unfoldase, remodeling protein complexes and facilitating their subsequent cleavage by cysteine proteases and their subsequent removal from the chromatin. Processes replisome substrates in response to replication fork damage. Deficiency of the complex induces ubiquitin-independent proteotoxicity, replication stress and acute chromosome instability. Neurodevelopmental syndromes including epilepsy, hearing loss, mental retardation syndrome (EHLMRS) and neurodevelopmental disorder with hearing loss and spasticity (NEDHLS) are associated with SPATA5 and SPATA5L1 mutations.

Properties: SPATA5 and SPATA5L1 form a DNA-binding stacked ring heterohexameric assembly that constitutively interacts with the AIRIM-CINP heterodimer through the n-termini of SPATA5 and SPATA5L to form a funnel-like structure above a cylindrically-shaped ATPase motor. CINP interacts with DNA replication factors and is required for genome stability. Stability of the complex is co-dependent on SPATA5, SPATA5L and AIRIM, and all three subunits are required for CINP expression.

Gene Ontology: DNA replication (GO:0006260); nucleus (GO:0005634); ATP-dependent protein disaggregase activity (GO:0140545); regulation of ribosome biogenesis (GO:0090069); ATPase complex (GO:1904949)

Components:
AFG2A (ATPase family gene 2 protein homolog A, UniProt Q8NB90), 4 copies
AFG2B (ATPase family gene 2 protein homolog B, UniProt Q9BVQ7), 2 copies
CINP (Cyclin-dependent kinase 2-interacting protein, UniProt Q9BW66), 2 copies
AIRIM (AFG2-interacting ribosome maturation factor, UniProt Q9NX04), 2 copies

Disease: SPATA5L1-related complex neurodevelopmental disorder with motor features and hearing loss [MONDO:0100551]: A neurodevelopmental disorder related to biallelic variants in SPATA5L1 and characterized by a spectrum of intellectual disability, hearing loss, and motor features including spasticity, dystonia, and/or hypotonia. Other phenotypic features commonly reported with the neurodevelopmental presentation include spasticity, focal or generalized epilepsy, and microcephaly.; Epilepsy, hearing loss, and intellectual disability syndrome [EFO:0009647]: Epilepsy, hearing loss, and intellectual disability syndrome is an autosomal recessive disorder characterized by severe neurologic impairment including intellectual disability, intractable epilepsy, microcephaly, abnormal muscle tone, and sensorineural hearing loss. Most affected individuals are nonambulatory, cannot sit unassisted, and have no speech development. More variable features include feeding difficulties, poor growth, cortical visual impairment, spasticity, scoliosis, immunodeficiency, and thrombocytopenia.
EC: 3.6.4.10
Rhea reactions: RHEA:13065
PDB structures: 8RHN, 8CIH
EMDB maps: EMD-19177
hu.MAP: huMAP3_05759.1, huMAP3_02721.1, huMAP3_01777.1, huMAP3_09452.1
Evidence: physical interaction evidence used in manual assertion (ECO:0000353); intact:EBI-54415442
References: PMID 38554706, PMID 35354024, PMID 26299366